Protein maturation

Organism: Bacillus subtilis 168
Source: SubtiWiki functional category

Parent categories: Information processing > Protein synthesis, modification and degradation > Protein modification

Genes and their functions:
- ctaG (BSU_14930): formation of functional cytochrome C-oxidase (caa3)
   localization: cell membrane (according to UniProt)
- defA (BSU_15720): translation
   product: formylmethionine deformylase
   EC: 3.5.1.88
   reaction: H2O + N-terminal N-formyl-L-methionyl-[peptide] => formate + N-terminal L-methionyl-[peptide] (according to UniProt); binds and inhibits ptkA during oxidative stress [PMID 38857388]
- lgt (BSU_34990): lipomodification of lipoproteins
   product: prolipoprotein diacylglyceryl transferase
   EC: 2.4.99.-
   reaction: 1,2-diacyl-sn-glycero-3-phospho-(1'-sn-glycerol) + L-cysteinyl-[prolipoprotein] => H+ + S-1,2-diacyl-sn-glyceryl-L-cysteinyl-[prolipoprotein] + sn-glycerol 1-phosphate (according to UniProt)
   localization: membrane associated [PMID 18763711]
- map (BSU_01380): removal of N-terminal methionine from nascent proteins
   product: methionine aminopeptidase
   EC: 3.4.11.18
   reaction: Release of N-terminal amino acids, preferentially methionine, from peptides and arylamides (according to UniProt)
   localization: cytoplasm (according to Swiss-Prot)
- yflG (BSU_07690): removal of N-terminal methionine from nascent proteins
   product: methionine aminopeptidase
   reaction: Release of N-terminal amino acids, preferentially methionine, from peptides and arylamides (according to UniProt)
   localization: cytoplasm (according to Swiss-Prot)
